Gaucher Disease (SMP0000349, PW000201)

Organism: Homo sapiens
Category: Metabolite Pathway / Disease

Reactions and transport
1. Palmityl-CoA + L-Serine => 3-Dehydrosphinganine + Carbon dioxide; enzyme: Serine palmitoyltransferase 1 (SPTLC2, SPTLC1); EC 2.3.1.50; in Cytosol
2. Dihydroceramide => Sphinganine; enzyme: Alkaline ceramidase 3 (ACER3); EC 3.5.1.-; in Cytosol
3. Sphinganine + NADPH => 3-Dehydrosphinganine + NADP; enzyme: 3-ketodihydrosphingosine reductase (KDSR); EC 1.1.1.102; in Cytosol
4. Sphinganine + Adenosine triphosphate => Adenosine diphosphate + Sphinganine 1-phosphate; enzyme: Sphingosine kinase 2 (SPHK2); EC 2.7.1.91; in Cytosol
5. Sphinganine 1-phosphate + Adenosine diphosphate => Adenosine triphosphate + Sphinganine; enzyme: Sphingosine-1-phosphate phosphatase 2 (SGPP2); EC 3.1.3.-; in Endoplasmic Reticulum
6. Sphinganine 1-phosphate + Water => Phosphate + Sphinganine; enzyme: Lipid phosphate phosphohydrolase 1 (PLPP1); EC 3.1.3.4; in Cell Membrane
7. Sphinganine 1-phosphate => Palmitaldehyde + O-Phosphoethanolamine; enzyme: Sphingosine-1-phosphate lyase 1 (SGPL1); EC 4.1.2.27; in Endoplasmic Reticulum Membrane
8. Dihydroceramide => Ceramide (d18:1/18:0); enzyme: Sphingolipid delta(4)-desaturase/C4-hydroxylase DES2 (DEGS2); in Endoplasmic Reticulum Membrane
9. Adenosine triphosphate + Ceramide (d18:1/18:0) => Adenosine diphosphate + CerP(d18:1/18:0); enzyme: Ceramide kinase (CERK); EC 2.7.1.138; in Cell Membrane
10. CerP(d18:1/18:0) + Water => Phosphate + Ceramide (d18:1/18:0); enzyme: Lipid phosphate phosphohydrolase 1 (PLPP1); EC 3.1.3.4; in Cell Membrane
11. Water + Ceramide (d18:1/18:0) => Sphingosine; enzyme: Alkaline ceramidase 1 (ACER1); EC 3.5.1.23; in Endoplasmic Reticulum Membrane
12. Phosphate + Sphingosine => Sphingosine 1-phosphate + Water; enzyme: Lipid phosphate phosphohydrolase 1 (PLPP1); EC 3.1.3.4; in Cell Membrane
13. Sphingosine 1-phosphate + Adenosine diphosphate => Sphingosine + Adenosine triphosphate; enzyme: Sphingosine-1-phosphate phosphatase 2 (SGPP2); EC 3.1.3.-; in Endoplasmic Reticulum Membrane
14. Sphingosine + Adenosine triphosphate => Sphingosine 1-phosphate + Adenosine diphosphate; enzyme: Sphingosine kinase 2 (SPHK2); EC 2.7.1.91; in Endoplasmic Reticulum Membrane
15. Sphingosine 1-phosphate => Palmitaldehyde + O-Phosphoethanolamine; enzyme: Sphingosine-1-phosphate lyase 1 (SGPL1); EC 4.1.2.27; in Endoplasmic Reticulum Membrane
16. Ceramide (d18:1/18:0) + Uridine diphosphate glucose => Glucosylceramide (d18:1/18:0) + Uridine 5'-diphosphate; enzyme: Ceramide glucosyltransferase (UGCG); EC 2.4.1.80; in Endoplasmic Reticulum Membrane
17. Water + Glucosylceramide (d18:1/18:0) => D-Glucose + Ceramide (d18:1/18:0); enzyme: Glucosylceramidase (GBA1); EC 3.2.1.45; in Lysosome
18. Ceramide (d18:1/18:0) => Galactosylceramide (d18:1/18:0); enzyme: 2-hydroxyacylsphingosine 1-beta-galactosyltransferase (UGT8); EC 2.4.1.45; in Endoplasmic Reticulum Membrane
19. Galactosylceramide (d18:1/18:0) => Ceramide (d18:1/18:0); enzyme: Galactocerebrosidase (GALC); EC 3.2.1.46; in Lysosome
20. Ceramide (d18:1/18:0) + PC(15:0/18:2(9Z,12Z)) => SM(d18:1/18:0) + Galactosylglycerol; enzyme: Phosphatidylcholine:ceramide cholinephosphotransferase 1 (SGMS1); EC 2.7.8.27; in Golgi apparatus
21. Water + SM(d18:1/18:0) => Ceramide (d18:1/18:0) + Phosphorylcholine; enzyme: Ectonucleotide pyrophosphatase/phosphodiesterase family member 7 (ENPP7); EC 3.1.4.12; in Golgi apparatus
22. Ceramide (d18:1/18:0) => CerP(d18:1/18:0); enzyme: Sphingosine-1-phosphate phosphatase 2 (SGPP2); EC 3.1.3.-; in Endoplasmic Reticulum Membrane
23. Galactosylceramide (d18:1/18:0) => N-Acetylneuraminyl-galactosylceramide (d18:1/18:0); enzyme: Sialidase-3 (NEU3); EC 3.2.1.18; in Endoplasmic Reticulum
24. Phosphoadenosine phosphosulfate + Galactosylceramide (d18:1/18:0) => 3-O-Sulfogalactosylceramide (d18:1/18:0) + Adenosine 3',5'-diphosphate; enzyme: Galactosylceramide sulfotransferase (GAL3ST1); EC 2.8.2.11; in Golgi apparatus
25. Water + 3-O-Sulfogalactosylceramide (d18:1/18:0) => Galactosylceramide (d18:1/18:0) + Sulfate; enzyme: Arylsulfatase A (ARSA); EC 3.1.6.8; in Lysosome
26. Glucosylceramide (d18:1/18:0) + Uridine diphosphate glucose => Uridine 5'-diphosphate + Lactosylceramide (d18:1/18:0); enzyme: Beta-1,4-galactosyltransferase 6 (B4GALT6); in Golgi apparatus
27. Lactosylceramide (d18:1/18:0) => Glucosylceramide (d18:1/18:0); enzyme: Beta-galactosidase (GLB1); EC 3.2.1.23; in Cytosol
28. Galabiosylceramide (d18:1/18:0) + Phosphoadenosine phosphosulfate => Galabiosylceramide sulfate (d18:1/18:0) + Adenosine 3',5'-diphosphate; enzyme: Galactosylceramide sulfotransferase (GAL3ST1); EC 2.8.2.11; in Golgi apparatus
29. Galabiosylceramide (d18:1/18:0) => Galactosylceramide (d18:1/18:0) + D-Galactose; enzyme: Alpha-galactosidase A (GLA); EC 3.2.1.22; in Lysosome

Linked pathways
Glycine and Serine Metabolism (SMP0000004) via L-Serine

Proteins
Lipid phosphate phosphohydrolase 1 (PLPP1, O14494); Galactocerebrosidase (GALC, P54803); Arylsulfatase A (ARSA, P15289); Sialidase-3 (NEU3, Q9UQ49); Galactosylceramide sulfotransferase (GAL3ST1, Q99999); Ceramide glucosyltransferase (UGCG, Q16739); Glucosylceramidase (GBA1, P04062); Alpha-galactosidase A (GLA, P06280); Sphingosine-1-phosphate lyase 1 (SGPL1, O95470); Beta-1,4-galactosyltransferase 6 (B4GALT6, Q9UBX8); Alkaline ceramidase 3 (ACER3, Q9NUN7); Sphingolipid delta(4)-desaturase/C4-hydroxylase DES2 (DEGS2, Q6QHC5); Ceramide kinase (CERK, Q8TCT0); Serine palmitoyltransferase 1 (SPTLC1, O15269); Serine palmitoyltransferase 2 (SPTLC2, O15270); Alkaline ceramidase 1 (ACER1, Q8TDN7); Phosphatidylcholine:ceramide cholinephosphotransferase 1 (SGMS1, Q86VZ5); 3-ketodihydrosphingosine reductase (KDSR, Q06136); Sphingosine kinase 2 (SPHK2, Q9NRA0); Ectonucleotide pyrophosphatase/phosphodiesterase family member 7 (ENPP7, Q6UWV6); Beta-galactosidase (GLB1, P16278); 2-hydroxyacylsphingosine 1-beta-galactosyltransferase (UGT8, Q16880); Sphingosine-1-phosphate phosphatase 2 (SGPP2, Q8IWX5)

Metabolites
3-Dehydrosphinganine; 3-O-Sulfogalactosylceramide (d18:1/18:0); Adenosine 3',5'-diphosphate; Adenosine diphosphate; Adenosine triphosphate; Carbon dioxide; CerP(d18:1/18:0); Ceramide (d18:1/18:0); D-Galactose; D-Glucose; Dihydroceramide; Galabiosylceramide (d18:1/18:0); Galabiosylceramide sulfate (d18:1/18:0); Galactosylceramide (d18:1/18:0); Galactosylglycerol; Glucosylceramide (d18:1/18:0); L-Serine; Lactosylceramide (d18:1/18:0); N-Acetylneuraminyl-galactosylceramide (d18:1/18:0); NADP; NADPH; O-Phosphoethanolamine; PC(15:0/18:2(9Z,12Z)); Palmitaldehyde; Palmityl-CoA; Phosphate; Phosphoadenosine phosphosulfate; Phosphorylcholine; SM(d18:1/18:0); Sphinganine; Sphinganine 1-phosphate; Sphingosine; Sphingosine 1-phosphate; Sulfate; Uridine 5'-diphosphate; Uridine diphosphate glucose; Water

Description
Gaucher disease, also known as glucocerebrosidase deficiency, acid beta-glucosidase deficiency or GBA deficiency, refers to a group of autosomal recessively inherited rare inborn error of metabolism (IEM) that affect the sphingolipid metabolism pathway. All forms of Gaucher disease is caused by a mutation in the GBA gene that encodes lysosomal acid glucosylceramidase, an enzyme that is responsible for catalyzing the formation of ceramide and glucose from glucosylceramide via a hydrolysis reaction. Gaucher disease is characterized by the intracellular buildup of glucosylceramides, particularly in phagocytes, forming what are known as Gaucher cells. Symptoms include anemia, fatigue, hepatomegaly and splenomegaly, however these may vary based on the type of Gaucher disease. For example, type 1 (GD1) involves hepato- and splenomegaly, and types 2 and 3 (GD2 and GD3) also typically affect the brain and spinal cord, and as such tend to be more severe and more likely to become lethal. Treatment for Gaucher disease includes enzyme replacement therapy for type 1, which also helps treat types 2 and 3, but as the enzymes cannot cross the blood-brain barrier, cannot help with the brain damage associated with these types. A drug called miglustat, sold as Zavesca, can also be used to treat the symptoms of type 1 Gaucher disease in individuals who cannot have enzyme replacement therapy. It is estimated that Gaucher disease affects 1 in 100,000 individuals, with the rates being higher in certain populations such as Ashkenazi Jews. GD1 is the most common in most populations representing around 90% of cases of Gaucher disease, with GD2 and GD3 representing roughly 5% each.

References
PMID 6628452, PMID 8244344, PMID 2378352, PMID 15690354, PMID 20301446, PMID 21954067, PMID 26316492, PMID 20920666, PMID 9363775, PMID 9628581, PMID 11242114, PMID 23629659, PMID 15037712, PMID 8417785